pyrimidine-nucleoside phosphorylase
KEGG ortholog K00756
Symbol: pdp
EC: 2.4.2.2

Reactions catalysed
  Thymidine + Orthophosphate <=> Thymine + 2-Deoxy-D-ribose 1-phosphate (R01570)
  Uridine + Orthophosphate <=> Uracil + alpha-D-Ribose 1-phosphate (R01876)
  Cytidine + Orthophosphate <=> Cytosine + alpha-D-Ribose 1-phosphate (R02296)
  Deoxyuridine + Orthophosphate <=> Uracil + 2-Deoxy-D-ribose 1-phosphate (R02484)

Pathways
  Pyrimidine metabolism (map00240)
  Metabolic pathways (map01100)
  Nucleotide metabolism (map01232)

Functional classification
  Enzymes > 2. Transferases > 2.4  Glycosyltransferases > 2.4.2  Pentosyltransferases > 2.4.2.2  pyrimidine-nucleoside phosphorylase

Genes in model organisms
  Bacillus subtilis subsp. subtilis 168: pdp

Cross-references
  COG: COG0213
  GO: 0016154

References
  Okuyama K et al. Molecular cloning and expression of the pyrimidine nucleoside phosphorylase gene from Bacillus stearothermophilus TH 6-2. Biosci Biotechnol Biochem 60:1655-9 (1996) PMID:8987664
